EAPP
Organism: Homo sapiens
Identifier: Q56P03
Protein name: E2F-associated phosphoprotein

Regulation collected from pathway and interaction resources:
1. AR (Androgen receptor) regulates transcription of EAPP [HTRIdb; PMID 20610535]
2. EGR1 (Early growth response protein 1) induces transcription of EAPP [DoRothEA-A, ExTRI, GEREDB, HTRI, HTRIdb, TRRUST, DoRothEA confidence A; PMID 18588995]
3. FOXP3 (Forkhead box protein P3) regulates transcription of EAPP [HTRIdb; PMID 20554955]
4. SP1 (Transcription factor Sp1) induces transcription of EAPP [DoRothEA-A, ExTRI, GEREDB, HTRI, HTRIdb, TRRUST, DoRothEA confidence A; PMID 18588995]
5. SP3 (Transcription factor Sp3) represses transcription of EAPP [DoRothEA-A, ExTRI, HTRI, HTRIdb, TRRUST, DoRothEA confidence A; PMID 18588995]
6. Binding partners, no direction known: AAR2 [HINT, HPRD, IntAct; PMID 33961781, 16189514]; UBE3A [HPRD, SPIKE; PMID 16713569]; UBQLN4 [HPRD, SPIKE; PMID 16713569]

Intercellular roles and location: intracellular